TP53AIP1: innate immunity interactions
Curated in InnateDB. Organism: Homo sapiens.

- TP73 physically associates with TP53AIP1 (physical association; TP53AIP1 DNA). chromatin immunoprecipitation assay, epithelial cell, osteosarcoma cell line, PMID 15175157